Organism: Rattus norvegicus
Source: PhosphoSitePlus regulatory sites

Modified sites with a known effect (1):
- S644 phosphorylation: VGMDYRTsILRPGGS | domain Peptidase_M3 | function: molecular association, regulation; intracellular localization; enzymatic activity, induced | protein binding: 14-3-3 epsilon (induced) | PMID 10969067; 15773901

Protein: Thop1 (thimet oligopeptidase 1)
Protein type: EC 3.4.24.15; Protease
UniProt: P24155
